Regulon: LexA regulon
Species: Rhizobium etli CFN 42
Database: RegPrecise 3
Biological process: SOS response
Effector: DNA damage
Regulator family: LexA
Regulator locus tag: RHE_CH01928
Regulog: LexA - Rhizobiales
Regulator type: Transcription factor
Regulation mode: repressor
Size: 22 genes in 18 operons
Method: comparative genomics reconstruction; positions are relative to the first gene's start codon

Regulated operons:
- lexA. Site: GTTCTGGATTTGTTT at -84 (score 5.2). Genes: lexA (RHE_CH01928): SOS-response repressor and protease LexA (EC 3.4.21.88).
- uvrA. Site: GTTCTTTATTTGTTC at -139 (score 5.6). Genes: uvrA (RHE_CH02107): Excinuclease ABC subunit A.
- PF04055. Site: GTTCTTGCATTGTTC at -85 (score 5.1). Genes: PF04055 (RHE_CH00869): Radical SAM domain protein.
- uvrD2. Site: GAACATTCAAGGAAC at -63 (score 1.5). Genes: uvrD2 (RHE_CH00573): ATP-dependent DNA helicase II.
- uvrD. Site: GAATGAAAGCAGAAC at -109 (score 0). Genes: uvrD (RHE_CH02819): ATP-dependent DNA helicase II.
- mgpS. Site: GAACAAAAGCTGAAT at -244 (score 0.9). Genes: mgpS (RHE_CH04022): ATP-dependent helicase.
- dnaE. Site: GAACAAACATGGAAC at -253 (score 1.1). Genes: dnaE (RHE_CH01627): DNA polymerase III alpha subunit (EC 2.7.7.7).
- imuA-imuB-dnaE2. Site: GAACAAATAAAGAAC at -59 (score 0.8). Genes: imuA (RHE_PF00150): Predicted RecA/RadA recombinase; imuB (RHE_PF00151): DNA polymerase-like protein PA0670; dnaE2 (RHE_PF00152): DNA polymerase III alpha subunit (EC 2.7.7.7).
- recA. Sites: AAACAAATGTAGAAC at -130 (score 0.4); GAACAAATGGGGTAC at -62 (score 0.7). Genes: recA (RHE_CH02323): Recombinase A.
- imuA-imuB-dnaE2. Site: GAACATAACAGGAAC at -37 (score 1.2). Genes: imuA (RHE_CH04085): Predicted RecA/RadA recombinase; imuB (RHE_CH04084): DNA polymerase-like protein PA0670; dnaE2 (RHE_CH04083): DNA polymerase III alpha subunit (EC 2.7.7.7).
- greA. Site: GTTCACTATATGTTC at -246 (score 4.9). Genes: greA (RHE_CH02969): Transcription elongation factor GreA.
- uvrB. Site: GTTTCCCTTTTGTAC at -162 (score 4.5). Genes: uvrB (RHE_CH02563): Excinuclease ABC subunit B.
- rna. Site: GTTCCTGCATTGTTC at -31 (score 4.9). Genes: rna (RHE_CH02874): Ribonuclease T2.
- dinP. Site: GTTCAACCTTTGTTC at -20 (score 5). Genes: dinP (RHE_CH01629): DNA polymerase IV (EC 2.7.7.7).
- ssb. Site: GAACAAATAAAGAAC at -160 (score 0.8). Genes: ssb (RHE_CH02108): Single-stranded DNA-binding protein.
- ruvC. Site: GTTTTTGTTTTGTTC at -59 (score 5.4). Genes: ruvC (RHE_CH03478): Crossover junction endodeoxyribonuclease RuvC (EC 3.1.22.4).
- yifB. Site: GTTCTTGTTTTATTC at -94 (score 5). Genes: yifB (RHE_CH00323): Conserved hypothetical protein.
- rmuC. Site: GTTCACGTTTTGATC at -235 (score 5). Genes: rmuC (RHE_CH00410): DNA recombination protein RmuC.
